Ubiquinone biosynthesis in Bordetella bronchiseptica (strain ATCC BAA-588 / NCTC 13252 / RB50) (Alcaligenes bronchisepticus)

Class: Cofactor biosynthesis

Member: 3-demethoxyubiquinol 3-hydroxylase, gene coq7 (BB0874), UniProt Q7WP11, EC 1.14.99.60
  a 5-methoxy-2-methyl-3-(all-trans-polyprenyl)benzene-1,4-diol + AH2 + O2 = a 3-demethylubiquinol + A + H2O [RHEA:50908]
  Cofactors: Fe cation
  Location: Cell membrane; Peripheral membrane protein
  Function: Catalyzes the hydroxylation of 2-nonaprenyl-3-methyl-6-methoxy-1,4-benzoquinol during ubiquinone biosynthesis.
  Evidence for the pathway: by sequence model
Member: Probable chorismate pyruvate-lyase, gene ubiC (BB2524), UniProt Q7WJH0, EC 4.1.3.40
  chorismate = 4-hydroxybenzoate + pyruvate [RHEA:16505]
  Location: Cytoplasm
  Evidence for the pathway: by sequence model
Member: 3-octaprenyl-4-hydroxybenzoate carboxy-lyase, gene ubiD (BB1372), UniProt Q7WML9, EC 4.1.1.98
  a 4-hydroxy-3-(all-trans-polyprenyl)benzoate + H(+) = a 2-(all-trans-polyprenyl)phenol + CO2 [RHEA:41680]
  Cofactors: prenylated FMN, Mn(2+)
  Location: Cell membrane; Peripheral membrane protein
  Evidence for the pathway: by sequence model
Member: Ubiquinone/menaquinone biosynthesis C-methyltransferase UbiE, gene ubiE (BB4468), UniProt Q7WF12, EC 2.1.1.163, 2.1.1.201
  a 2-demethylmenaquinol + S-adenosyl-L-methionine = a menaquinol + S-adenosyl-L-homocysteine + H(+) [RHEA:42640]
  a 2-methoxy-6-(all-trans-polyprenyl)benzene-1,4-diol + S-adenosyl-L-methionine = a 5-methoxy-2-methyl-3-(all-trans-polyprenyl)benzene-1,4-diol + S-adenosyl-L-homocysteine + H(+) [RHEA:28286]
  Function: Methyltransferase required for the conversion of demethylmenaquinol (DMKH2) to menaquinol (MKH2) and the conversion of 2-polyprenyl-6-methoxy-1,4-benzoquinol (DDMQH2) to 2-polyprenyl-3-methyl-6-methoxy-1,4-benzoquinol (DMQH2).
  Evidence for the pathway: by sequence model
Member: Ubiquinone biosynthesis O-methyltransferase, gene ubiG (BB3475), UniProt Q7WGT9, EC 2.1.1.222, 2.1.1.64
  a 3-demethylubiquinol + S-adenosyl-L-methionine = a ubiquinol + S-adenosyl-L-homocysteine + H(+) [RHEA:44380]
  a 3-(all-trans-polyprenyl)benzene-1,2-diol + S-adenosyl-L-methionine = a 2-methoxy-6-(all-trans-polyprenyl)phenol + S-adenosyl-L-homocysteine + H(+) [RHEA:31411]
  Evidence for the pathway: by sequence model
